Pathway figure: Schematic presentation of the suggested mechanistic integration involved in BCa endocrine-resistant malignancy
Paper: RelB sustains endocrine resistant malignancy: an insight of noncanonical NF-κB pathway into breast Cancer progression. Mei Wang, et al. Cell Commun Signal. 2020;18:128. PMC7430126, F8
Possible Homo sapiens genes, matched automatically to the figure's text: XBP1, ERN1, TFF1, CHMP2A, CHUK, IKBKG, IKBKB, BCL2, MMP1, SNAI1, TWIST1

Caption: Schematic presentation of the suggested mechanistic integration involved in BCa endocrine-resistant malignancy. In the early stages of BCa, the ER-responsive signal pathway initiates tumorigenesis and promotes local tumor growth. Ultimately, the activation of the noncanonical NF-κB signal pathway predominantly substitutes ER function to sustain BCa metastasis at the estrogen-deprived condition
